Relations of Homo sapiens GTF2IRD1P1 in Comparative Toxicogenomics Database, through Pathway Commons

GTF2IRD1P1 is affected by aflatoxin B1 [PMID 30157460]; aristolochic acid A [PMID 33212167]; benzo[a]pyrene [PMID 27901495, 30157460]; leflunomide [PMID 28988120]; paracetamol [PMID 29067470]; sodium arsenite [PMID 34032870].